OptFlux repository model iCyc792: tetrahydropteridine recycling
Organism: an organism that the file does not name
2 reactions and 1 gene.
The model file names no subsystems; reactions are grouped by the subsystem or pathway that their identifiers have in BiGG, VMH, KEGG or MetaCyc, so a group may be only a fragment of its pathway.

1. 5,6,7,8-tetrahydropteridine:NADPH+ oxidoreductase (rxn05088), EC 1.5.1.34
   NADP + Tetrahydropteridine → H+ + NADPH + Dihydropteridine  (cytosol)
   Genes: PCC7424_2969

2. 5,6,7,8-tetrahydropteridine:NADH+ oxidoreductase (rxn05087), EC 1.5.1.34
   NAD + Tetrahydropteridine → NADH + H+ + Dihydropteridine  (cytosol)
   Genes: PCC7424_2969